# Gamma-glutamylputrescine oxidoreductase (puuB, b1301, UniProt P37906); also called Gamma-Glu-Put oxidase, Gamma-glutamylputrescine oxidase

Organism: Escherichia coli K-12 MG1655
EC: 1.4.3.-
General function: Involved in oxidoreductase activity
Specific function: Involved in the breakdown of putrescine via the oxidation of L-glutamylputrescine

## Pathways
Arginine and proline metabolism (ec00330)

## Metabolites
4-(γ-glutamylamino)butanal; Ammonia; Ammonium; gamma-Glutamyl-gamma-butyraldehyde; gamma-Glutamyl-L-putrescine; Hydrogen ion; Hydrogen peroxide; Oxygen; Water

## Gene Ontology
Function: catalytic activity; oxidoreductase activity

## References
PMID 9097039, PMID 9278503, PMID 7984428, PMID 16738553, PMID 1840553, PMID 15590624